Testosterone 17-beta-dehydrogenase 3 (HSD17B3, UniProt P37058)

Organism: Homo sapiens
EC: 1.1.1.64

Reactions catalysed
Testosterone + NAD <=> Androstenedione + NADH + Hydrogen Ion

Function
Favors the reduction of androstenedione to testosterone. Uses NADPH while the two other EDH17B enzymes use NADH.